Organism: Homo sapiens

Ligands in cell-cell communication lists:
1. GNAS (Protein ALEX): listed by Baccin 2019 (via LIANA), CellTalkDB, Cellinker (via LIANA), EMBRACE (via LIANA), LIANA consensus, LRdb, NicheNet v2, OmniPath ligrecextra, Ramilowski 2015, connectomeDB2020, iTALK; secreted ligand; literature supported; PMID 26198319, 32196115, 12672054
2. PGD2 (made or released through PTGDS): listed by CellChatDB v2, CellPhoneDB v5; Prostaglandin signalling; non-protein signaling; Signaling by Prostaglandin; ligand-receptor; PMID 34949672, 21508345
3. PTGDS (Prostaglandin-H2 D-isomerase): listed by OmniPath ligrecextra, Pavlicev 2017; PMID 34949672, 21508345
4. Prostaglandin D2: listed by MEBOCOST, MetaLinksDB; metabolite receptor; metabolite activation; metabolite binding; score 967; PMID 34389612
5. Prostaglandin J2: listed by MEBOCOST, MetaLinksDB; metabolite receptor; metabolite activation
6. (-)-Morphine: listed by MetaLinksDB; metabolite binding; score 382
7. 2-Arachidonyl Glycerol ether: listed by MetaLinksDB; metabolite binding; score 205
8. ADCYAP1 (Pituitary adenylate cyclase-activating polypeptide): listed by NicheNet v1; predicted
9. ADM (Pro-adrenomedullin): listed by NicheNet v1; predicted
10. ADM2 (Protein ADM2): listed by NicheNet v1; predicted
11. AKR1C3 (Aldo-keto reductase family 1 member C3): listed by OmniPath ligrecextra
12. AVP (Vasopressin-neurophysin 2-copeptin): listed by NicheNet v1; predicted
13. Acetaldehyde: listed by MetaLinksDB; metabolite binding; score 322
14. Adenosine: listed by MetaLinksDB; metabolite binding; score 921
15. Alfentanil: listed by MetaLinksDB; metabolite binding; score 273
16. Amitriptyline: listed by MetaLinksDB; metabolite binding; score 286
17. Amoxapine: listed by MetaLinksDB; metabolite binding; score 214
18. Amphetamine: listed by MetaLinksDB; metabolite binding; score 275
19. Anandamide: listed by MetaLinksDB; metabolite binding; score 211
20. Bimatoprost: listed by MetaLinksDB; metabolite binding; score 821
21. CALCA (Calcitonin gene-related peptide 1): listed by NicheNet v1; predicted
22. CALCB (Calcitonin gene-related peptide 2): listed by NicheNet v1; predicted
23. CGA (Glycoprotein hormones alpha chain): listed by NicheNet v1; predicted
24. CRH (Corticotropin-releasing hormone): listed by NicheNet v1; predicted
25. Carvedilol: listed by MetaLinksDB; metabolite binding; score 274
26. Chlorpromazine: listed by MetaLinksDB; metabolite binding; score 267
27. Ciprofloxacin: listed by MetaLinksDB; metabolite binding; score 282
28. Clenbuterol: listed by MetaLinksDB; metabolite binding; score 276
29. Cyclohexylamine: listed by MetaLinksDB; metabolite binding; score 307
30. D-Mannose: listed by MetaLinksDB; metabolite binding; score 322
31. Delta-12-Prostaglandin J2: listed by MetaLinksDB; metabolite activation; metabolite binding; score 800
32. Desipramine: listed by MetaLinksDB; metabolite binding; score 280
33. Dopamine: listed by MetaLinksDB; metabolite binding; score 931
34. FSHB (Follitropin subunit beta): listed by NicheNet v1; predicted
35. GCG (Pro-glucagon): listed by NicheNet v1; predicted
36. GHRH (Somatoliberin): listed by NicheNet v1; predicted
37. GIP (Gastric inhibitory polypeptide): listed by NicheNet v1; predicted
38. Glycine: listed by MetaLinksDB; metabolite binding; score 283
39. HPGDS (Hematopoietic prostaglandin D synthase): listed by HPMR (via LIANA)
40. Histamine: listed by MetaLinksDB; metabolite binding; score 940; metabolite activation
41. IAPP (Islet amyloid polypeptide): listed by NicheNet v1; predicted
42. INSL3 (Insulin-like 3): listed by NicheNet v1; predicted
43. LHB (Lutropin subunit beta): listed by NicheNet v1; predicted
44. Norepinephrine: listed by MetaLinksDB; metabolite binding; score 922
45. Nortriptyline: listed by MetaLinksDB; metabolite binding; score 286
46. Octadecanol: listed by MetaLinksDB; metabolite binding; score 800
47. Oxymetazoline: listed by MetaLinksDB; metabolite binding; score 270
48. PA(16:0/16:0): listed by MetaLinksDB; metabolite binding; score 322
49. PE(16:0/16:0): listed by MetaLinksDB; metabolite binding; score 322
50. POMC (Pro-opiomelanocortin): listed by NicheNet v1; predicted
51. PTGES (Prostaglandin E synthase): listed by Pavlicev 2017
52. PTGES2 (Prostaglandin E synthase 2): listed by Pavlicev 2017
53. PTGES3 (Prostaglandin E synthase 3): listed by Pavlicev 2017
54. PTGIS (Prostacyclin synthase): listed by Pavlicev 2017
55. PTGS2 (Prostaglandin G/H synthase 2): listed by Pavlicev 2017
56. PTH (Parathyroid hormone): listed by NicheNet v1; predicted
57. PTHLH (Parathyroid hormone-related protein): listed by NicheNet v1; predicted
58. Palmitic acid: listed by MetaLinksDB; metabolite binding; score 467; metabolite activation
59. Polyoxyethylene 40 monostearate: listed by MetaLinksDB; metabolite binding; score 287
60. Prazosin: listed by MetaLinksDB; metabolite binding; score 366
61. Prostaglandin E1: listed by MetaLinksDB; metabolite activation; metabolite binding; score 355
62. Prostaglandin E2: listed by MetaLinksDB; metabolite activation; metabolite binding; score 934
63. ProstaglandinD2 (made or released through AKR1C3): listed by CellPhoneDB v5; Signaling by Prostaglandin; ligand-receptor
64. RLN1 (Prorelaxin H1): listed by NicheNet v1; predicted
65. RLN2 (Prorelaxin H2): listed by NicheNet v1; predicted
66. RLN3 (Relaxin-3): listed by NicheNet v1; predicted
67. Retinal: listed by MetaLinksDB; metabolite binding; score 397
68. SCT (Secretin): listed by NicheNet v1; predicted
69. Serotonin: listed by MetaLinksDB; metabolite binding; score 928
70. TBXAS1 (Thromboxane-A synthase): listed by Pavlicev 2017
71. TSHB (Thyrotropin subunit beta): listed by NicheNet v1; predicted
72. Tamsulosin: listed by MetaLinksDB; metabolite binding; score 325
73. Thioproperazine: listed by MetaLinksDB; metabolite binding; score 275
74. Thymidine: listed by MetaLinksDB; metabolite binding; score 205
75. Trazodone: listed by MetaLinksDB; metabolite binding; score 209
76. Trehalose: listed by MetaLinksDB; metabolite binding; score 322
77. VIP (VIP peptides): listed by NicheNet v1; predicted
78. Valsartan: listed by MetaLinksDB; metabolite binding; score 417; metabolite activation
79. beta-Ionone: listed by MetaLinksDB; metabolite binding; score 322

Receptor: PTGDR
Protein name: Prostaglandin D2 receptor